Rictor: innate immunity interactions
Curated in InnateDB. Organism: Mus musculus.

- Complex of 3 interactors (phosphorylation reaction). protein kinase assay, embryonic fibroblast cell line, PMID 18411301
- Complex of 3 interactors (phosphorylation reaction). protein kinase assay, embryonic fibroblast cell line, PMID 18925875
- Complex of 3 interactors (phosphorylation reaction). protein kinase assay, fibroblast, PMID 16221682
- Rictor interacts with Mapkap1 (physical association). coimmunoprecipitation, embryonic fibroblast cell line, PMID 18925875; coimmunoprecipitation, endothelial cell, heart, PMID 18851840; coimmunoprecipitation, embryonic fibroblast cell line, PMID 18566586; coimmunoprecipitation, epithelial cell, teratocarcinoma cell line, PMID 18505677; affinity chromatography technology, PMID 18566586; affinity chromatography technology, PMID 18851840; anti bait coimmunoprecipitation, PMID 22307628
- Rictor interacts with Mlst8 (physical association). coimmunoprecipitation, embryonic fibroblast cell line, PMID 18925875; coimmunoprecipitation, epithelial cell, teratocarcinoma cell line, PMID 18505677; anti bait coimmunoprecipitation, PMID 22307628
- Rictor interacts with Mtor (physical association). coimmunoprecipitation, embryonic fibroblast cell line, PMID 17141160; coimmunoprecipitation, fibroblast, PMID 16221682; coimmunoprecipitation, embryonic fibroblast cell line, PMID 18925875; coimmunoprecipitation, heart, PMID 18851840; coimmunoprecipitation, fibroblast, embryonic fibroblast cell line, PMID 18614546; coimmunoprecipitation, epithelial cell, teratocarcinoma cell line, PMID 18505677; coimmunoprecipitation, fibroblast, PMID 18426911; anti bait coimmunoprecipitation, PMID 18664580; affinity chromatography technology, PMID 20801936; anti bait coimmunoprecipitation, Embryonic fibroblast, PMID 20801936; anti bait coimmunoprecipitation, PMID 21045808; affinity chromatography technology, PMID 18664580; affinity chromatography technology, PMID 18851840; anti bait coimmunoprecipitation, PMID 22307628
- Rictor interacts with Myo1c (physical association). coimmunoprecipitation, embryonic fibroblast cell line, PMID 18426911
- Rictor interacts with Prr5 (physical association). coimmunoprecipitation, embryonic fibroblast cell line, PMID 18925875; coimmunoprecipitation, epithelial cell, teratocarcinoma cell line, PMID 18505677
- Rictor interacts with Tsc1 (physical association). coimmunoprecipitation, embryonic fibroblast cell line, PMID 18411301
- Rictor interacts with Tsc2 (physical association). anti tag coimmunoprecipitation, embryonic fibroblast cell line, PMID 18411301